Relations between molecules in a Homo sapiens pathway from PathBank.
The pairs below are inferred automatically from reactions and complexes. Any citations are for those, not for the pair itself.

ALOX15 catalyses a step that precedes the step catalysed by GPX1 [PMID 1662607, 2217179, 2318885, 2377602, 2501828, 6816802 and 6 more].
ALOX5 catalyses a step that precedes the step catalysed by GPX1 [PMID 3006030, 3118366, 3164719, 6816802, 8428933, 10549853 and 3 more]; LTA4H [PMID 1897988, 2995393, 3006030, 3118366, 3164719, 6322165 and 13 more].
PLA2G4B catalyses a step that precedes the step catalysed by ALOX12, ALOX15, ALOX15B, ALOX5.
PTGDS catalyses a step that precedes the step catalysed by AKR1C3 [PMID 8093029].
PTGS1 catalyses a step that precedes the step catalysed by PTGES [PMID 1907252, 10922363, 11847219, 14511332]; PTGIS [PMID 1380156, 1907252, 2120373, 2491846, 4514999, 7947975 and 4 more]; PTGS2 [PMID 1380156, 4514999, 4521806, 4776443, 7947975, 9139685 and 9 more]; TBXAS1 [PMID 945611, 1380156, 1907252, 4514999, 7925341, 7947975 and 4 more].
PTGS2 catalyses a step that precedes the step catalysed by PTGES [PMID 1907252, 10922363, 11847219, 14511332, 16373578]; PTGIS [PMID 1380156, 1907252, 2120373, 2491846, 4514999, 7947975 and 5 more]; PTGS1 [PMID 1380156, 4514999, 4521806, 4776443, 7947975, 9139685]; TBXAS1 [PMID 945611, 1380156, 4514999, 7925341, 7947975, 9139685 and 4 more].
5-HPETE is consumed under control of ALOX5, GPX1.
Each of Lecithin, PC(14:0/20:4(5Z,8Z,11Z,14Z)), 1-myristoyl-sn-glycero-3-phosphocholine is consumed under control of PLA2G4B.
11,12-EET is consumed under control of EPHX2.
dioxygen is consumed under control of CYP2U1, CYP4A11, CYP4F8.
prostaglandin E2 is consumed under control of CBR1 [PMID 7005231, 18493841].
prostaglandin H2 is consumed under control of PRXL2B [PMID 18006499, 20950588]; PTGDS [PMID 20667974]; PTGES [PMID 10922363, 12835322, 18682561]; PTGIS [PMID 15115769, 17641676]; TBXAS1 [PMID 7925341, 11297515, 11465543, 18264100].
prostaglandin D2 is consumed under control of AKR1C3 [PMID 3862115, 15047184, 19010312, 19997560, 20036328].
15(S)-HPETE is consumed under control of CYP2C8; GPX1 [PMID 2501828].
leukotriene B4 is consumed under control of CYP4F2 [PMID 9539102, 9799565].
leukotriene A4 is consumed under control of LTA4H [PMID 2995393, 6490615]; LTC4S [PMID 7937884, 8052639].
arachidonic acid is consumed under control of ALOX12B [PMID 30258081]; ALOX12 [PMID 17027136]; ALOX15B, CYP2E1, CYP2J2, CYP2U1, CYP4F8, PLA2G4B; ALOX15 [PMID 8305483, 23872364]; ALOX5 [PMID 18295198, 18951527, 30258081]; CYP2B6, CYP2C8 [PMID 12675279]; CYP4A11, CYP4F3 [PMID 30259074]; PTGS1 [PMID 9266823, 10718109, 12538810, 12545150, 16141368, 20933508]; PTGS2 [PMID 8621535, 9266823, 10718109, 12538810, 18297109, 21857970 and 1 more].
glutathione is consumed under control of GPX1 [PMID 10833429, 10919671, 12398934, 12829378, 23152058, 25047527]; LTC4S.
leukotriene C4 is consumed under control of GGT1 [PMID 6122208, 21447318].
prostaglandin G2 is consumed under control of PTGS1, PTGS2 [PMID 1380156, 4514999, 7947975, 9139685].
Each of 11H-14,15-EETA, 15H-11,12-EETA is consumed under control of CYP2C8.
Each of 14,15-EET, 5,6-EET, 8,9-EET is consumed under control of EPHX2 [PMID 12468260, 15096040].
5-HPETE is used to produce 5(S)-HETE, glutathione disulfide, leukotriene A4.
Each of Lecithin, PC(14:0/20:4(5Z,8Z,11Z,14Z)) is used to produce 1-myristoyl-sn-glycero-3-phosphocholine, arachidonic acid.
11,12-EET is used to produce (5Z,8Z,14Z)-11,12-dihydroxyicosatrienoic acid.
dioxygen is used to produce 20-HETE, water.
prostaglandin E2 is used to produce prostaglandin F2alpha [PMID 7005231, 18493841]; prostaglandin A2 [PMID 2717650, 5903721].
prostaglandin I2 is used to produce 6-oxoprostaglandin F1alpha [PMID 15115769].
prostaglandin H2 is used to produce prostaglandin E2 [PMID 10922363, 12835322, 18682561]; prostaglandin I2 [PMID 15115769, 17641676]; prostaglandin F2alpha [PMID 10622721, 14979715, 16475787, 18006499, 20950588]; prostaglandin D2 [PMID 11672424, 12627223, 20667974]; thromboxane A2 [PMID 7925341, 11465543].
prostaglandin D2 is used to produce prostaglandin J2 [PMID 11907120]; 11-epi-prostaglandin F2alpha [PMID 3862115, 15047184].
12(S)-HPETE is used to produce 12(S)-HETE [PMID 6816802, 8428933, 11115402]; 12-oxo-ETE.
thromboxane A2 is used to produce thromboxane B2 [PMID 1059088, 11297515].
15(S)-HPETE is used to produce 15(S)-HETE [PMID 2501828]; 11H-14,15-EETA, 15H-11,12-EETA, 5,6-Ep-15S-HETE, glutathione disulfide.
20-hydroxy-leukotriene B4 is used to produce 20-hydroxy-20-oxoleukotriene B4.
leukotriene B4 is used to produce 20-hydroxy-leukotriene B4 [PMID 9539102, 9799565]; 12-dehydro-leukotriene B4 [PMID 8394361, 8576264, 9461497].
leukotriene A4 is used to produce leukotriene B4 [PMID 2995393, 6490615]; leukotriene C4 [PMID 7937884, 8052639].
arachidonic acid is used to produce 11,12-EET, 12(R)-HPETE, 12(S)-HPETE, 14,15-EET, 15(S)-HPETE, 16(R)-HETE, 19(S)-HETE, 20-HETE, 5,6-EET, 5-HPETE, 8(S)-HPETE, 8,9-EET, 8beta-prostane, Lecithin, PC(14:0/20:4(5Z,8Z,11Z,14Z)), prostaglandin G2, water.
glutathione is used to produce 15(S)-HETE, 5(S)-HETE, glutathione disulfide, leukotriene C4.
leukotriene C4 is used to produce L-glutamic acid; leukotriene D4 [PMID 6122208, 21447318].
prostaglandin J2 is used to produce 13,14-dihydro-Delta(12)-prostaglandin J2 [PMID 11907120].
prostaglandin C2 is used to produce prostaglandin B2 [PMID 234423, 11301410].
prostaglandin G2 is used to produce prostaglandin H2 [PMID 1380156, 4514999, 7947975, 9139685].
prostaglandin A2 is used to produce prostaglandin C2 [PMID 234423, 11301410].
13,14-dihydro-Delta(12)-prostaglandin J2 is used to produce 15-deoxy-Delta(12,14)-prostaglandin J2 [PMID 11907120].
6-oxoprostaglandin F1alpha is used to produce 6-oxoprostaglandin E1.
5(S)-HETE is used to produce 5-oxo-ETE [PMID 1326548].
thromboxane B2 is used to produce 11-dehydro-thromboxane B2 [PMID 3461463, 3823488, 8200461].
8beta-prostane is used to produce 2,3-dinor-8-epi-prostaglandin F1alpha, 2,3-dinor-8-epi-prostaglandin F2alpha.
11H-14,15-EETA is used to produce 11,14,15-trihydroxy-(5Z,8Z,12E)-icosatrienoic acid.
12(R)-HPETE is used to produce 12(R)-HETE [PMID 6816802, 8428933, 11115402].
14,15-EET is used to produce (5Z,8Z,11Z)-14,15-dihydroxyicosatrienoic acid [PMID 12468260, 15096040].
15H-11,12-EETA is used to produce 11,12,15-THETA.
5,6-EET is used to produce 5,6-DHET [PMID 12468260, 15096040].
8(S)-HPETE is used to produce 8(S)-HETE.
8,9-EET is used to produce (5Z,11Z,14Z)-8,9-dihydroxyicosatrienoic acid [PMID 12468260, 15096040].
5,6-Ep-15S-HETE is used to produce leukotriene A4.
1-myristoyl-sn-glycero-3-phosphocholine is used to produce Lecithin, PC(14:0/20:4(5Z,8Z,11Z,14Z)).
AKR1C3 controls production of 11-epi-prostaglandin F2alpha [PMID 3862115, 15047184].
ALOX12 controls production of 12(S)-HPETE [PMID 2217179, 2318885, 2377602, 8334154].
ALOX12B controls production of 12(R)-HPETE [PMID 9618483].
ALOX15 controls production of 15(S)-HPETE [PMID 1662607, 8334154, 11839751, 17662651, 18570379].
ALOX15B controls production of 8(S)-HPETE.
ALOX5 controls production of 5-HPETE; leukotriene A4 [PMID 3006030, 3118366, 3164719].
CBR1 controls production of prostaglandin F2alpha [PMID 7005231, 18493841].
CYP2B6 controls production of 11,12-EET [PMID 8651708]; 14,15-EET, 5,6-EET, 8,9-EET [PMID 8631948, 8651708, 8913342, 11451964].
CYP2C8 controls production of 11,12,15-THETA, 11,14,15-trihydroxy-(5Z,8Z,12E)-icosatrienoic acid, 11H-14,15-EETA, 15H-11,12-EETA, 16(R)-HETE.
Each of CYP2E1, CYP2J2 controls production of 19(S)-HETE.
CYP2U1 controls production of 19(S)-HETE, water; 20-HETE [PMID 9618440, 12432928, 14660610, 15258110, 15611369].
CYP4A11 controls production of water; 20-HETE [PMID 9618440, 12432928, 14660610, 15258110, 15611369, 30259074].
CYP4F2 controls production of 20-hydroxy-leukotriene B4 [PMID 9539102, 9799565].
CYP4F3 controls production of 20-HETE [PMID 30259074].
CYP4F8 controls production of 20-HETE, water.
EPHX2 controls production of (5Z,11Z,14Z)-8,9-dihydroxyicosatrienoic acid, (5Z,8Z,11Z)-14,15-dihydroxyicosatrienoic acid, (5Z,8Z,14Z)-11,12-dihydroxyicosatrienoic acid, 5,6-DHET [PMID 12468260, 15096040].
GGT1 controls production of L-glutamic acid; leukotriene D4 [PMID 6122208, 21447318].
GPX1 controls production of 15(S)-HETE [PMID 2501828]; glutathione disulfide; 5(S)-HETE [PMID 6816802, 8428933, 10549853, 11115402].
LTA4H controls production of leukotriene B4 [PMID 2827578, 2995393, 6490615, 17371808, 20840853].
LTC4S controls production of leukotriene C4 [PMID 7937884, 8052639, 10666225].
PLA2G4B controls production of 1-myristoyl-sn-glycero-3-phosphocholine, Lecithin, PC(14:0/20:4(5Z,8Z,11Z,14Z)), arachidonic acid.
PRXL2B controls production of prostaglandin F2alpha [PMID 18006499, 20950588].
PTGDS controls production of prostaglandin D2 [PMID 20667974].
PTGES controls production of prostaglandin E2 [PMID 10922363, 12835322, 17369862, 18682561, 19428335, 20042640].
PTGIS controls production of prostaglandin I2 [PMID 15115769, 17641676].
Each of PTGS1, PTGS2 controls production of prostaglandin H2 [PMID 1380156, 4514999, 7947975, 9139685]; prostaglandin G2 [PMID 4521806, 4776443].
TBXAS1 controls production of thromboxane A2 [PMID 7925341, 11465543].
Each of 5-HPETE, 15(S)-HPETE, leukotriene A4 reacts with glutathione.
dioxygen reacts with arachidonic acid.
arachidonic acid reacts with 1-myristoyl-sn-glycero-3-phosphocholine.

Genes (29): AKR1C3, ALOX12, ALOX12B, ALOX15, ALOX15B, ALOX5, CBR1, CYP2B6, CYP2C8, CYP2E1, CYP2J2, CYP2U1, CYP4A11, CYP4F2, CYP4F3, CYP4F8, EPHX2, GGT1, GPX1, LTA4H, LTC4S, PLA2G4B, PRXL2B, PTGDS, PTGES, PTGIS, PTGS1, PTGS2, TBXAS1
Small molecules (65): (5Z,11Z,14Z)-8,9-dihydroxyicosatrienoic acid; (5Z,8Z,11Z)-14,15-dihydroxyicosatrienoic acid; (5Z,8Z,14Z)-11,12-dihydroxyicosatrienoic acid; 1-myristoyl-sn-glycero-3-phosphocholine; 11,12,15-THETA; 11,12-EET; 11,14,15-trihydroxy-(5Z,8Z,12E)-icosatrienoic acid; 11-dehydro-thromboxane B2; 11-epi-prostaglandin F2alpha; 11H-14,15-EETA; 12(R)-HETE; 12(R)-HPETE; 12(S)-HETE; 12(S)-HPETE; 12-dehydro-leukotriene B4; 12-oxo-ETE; 13,14-dihydro-Delta(12)-prostaglandin J2; 14,15-EET; 15(S)-HETE; 15(S)-HPETE; 15-deoxy-Delta(12,14)-prostaglandin J2; 15H-11,12-EETA; 16(R)-HETE; 19(S)-HETE; 2,3-dinor-8-epi-prostaglandin F1alpha; 2,3-dinor-8-epi-prostaglandin F2alpha; 20-HETE; 20-hydroxy-20-oxoleukotriene B4; 20-hydroxy-leukotriene B4; 5(S)-HETE; 5,6-DHET; 5,6-EET; 5,6-Ep-15S-HETE; 5-HPETE; 5-oxo-ETE; 6-oxoprostaglandin E1; 6-oxoprostaglandin F1alpha; 8(S)-HETE; 8(S)-HPETE; 8,9-EET; 8beta-prostane; L-glutamic acid; Lecithin; PC(14:0/20:4(5Z,8Z,11Z,14Z)); arachidonic acid; dioxygen; glutathione; glutathione disulfide; leukotriene A4; leukotriene B4; leukotriene C4; leukotriene D4; prostaglandin A2; prostaglandin B2; prostaglandin C2; prostaglandin D2; prostaglandin E2; prostaglandin F2alpha; prostaglandin G2; prostaglandin H2; prostaglandin I2; prostaglandin J2; thromboxane A2; thromboxane B2; water

Pathway: Valdecoxib Action Pathway